Organism: Pseudomonas syringae pv. tomato (strain ATCC BAA-871 / DC3000)

Member: Elongation factor P, gene efp (PSPTO_1765), UniProt Q885R6
  Location: Cytoplasm
  Function: Involved in peptide bond synthesis. Stimulates efficient translation and peptide-bond synthesis on native or reconstituted 70S ribosomes in vitro. Probably functions indirectly by altering the affinity of the ribosome for aminoacyl-tRNA, thus increasing their reactivity as acceptors for peptidyl transferase.
  Evidence for the pathway: by sequence model

Pathway: polypeptide chain elongation (protein biosynthesis) in Pseudomonas syringae pv. tomato (strain ATCC BAA-871 / DC3000).
